# WAP four-disulfide core domain protein 1
KEGG ortholog K23635
Symbol: WFDC1

## Functional classification
  KEGG Orthology (KO) > Brite Hierarchies > Protein families: metabolism > Peptidases and inhibitors
  Peptidases and inhibitors > Peptidase inhibitors > Family I17: WAP-type family

## Genes in model organisms
  Homo sapiens (human): WFDC1
  Mus musculus (house mouse): Wfdc1
  Rattus norvegicus (rat): Wfdc1
  Danio rerio (zebrafish): wfdc1

## Cross-references
  GO: 0004867

## References
  Larsen M et al. The WFDC1 gene encoding ps20 localizes to 16q24, a region of LOH in multiple cancers. Mamm Genome 11:767-73 (2000) PMID:10967136
